Possible Homo sapiens genes, matched automatically to the figure's text: CCR7, CCL19, KLF2

Caption: Model of proposed CCR7/CCL19 signaling pathway in T cells.
Paper: CCR7/CCL19 Controls Expression of EDG-1 in T Cells. Laura A. Shannon, et al. J Biol Chem. 2012 Apr 6;287(15):11656-11664. PMC3320915, FIGURE 7
Pathway figure: Model of proposed CCR7/CCL19 signaling pathway in T cells
